L-valine biosynthesis in Persephonella marina (strain DSM 14350 / EX-H1)

Class: Amino-acid biosynthesis

Sub-pathway: L-valine from pyruvate
Step 2 of 4: Ketol-acid reductoisomerase (NADP(+)), gene ilvC (PERMA_0155), UniProt C0QTD8, EC 1.1.1.86
  (2R)-2,3-dihydroxy-3-methylbutanoate + NADP(+) = (2S)-2-acetolactate + NADPH + H(+) [RHEA:22068]
  (2R,3R)-2,3-dihydroxy-3-methylpentanoate + NADP(+) = (S)-2-ethyl-2-hydroxy-3-oxobutanoate + NADPH + H(+) [RHEA:13493]
  Cofactors: Mg(2+)
  Evidence for the pathway: by sequence model
Step 3 of 4: Dihydroxy-acid dehydratase, gene ilvD (PERMA_0558), UniProt C0QUI2, EC 4.2.1.9
  (2R)-2,3-dihydroxy-3-methylbutanoate => 3-methyl-2-oxobutanoate + H2O [RHEA:24809]
  (2R,3R)-2,3-dihydroxy-3-methylpentanoate => (S)-3-methyl-2-oxopentanoate + H2O [RHEA:27694]
  Cofactors: [2Fe-2S] cluster, Mg(2+)
  Function: Functions in the biosynthesis of branched-chain amino acids. Catalyzes the dehydration of (2R,3R)-2,3-dihydroxy-3-methylpentanoate (2,3-dihydroxy-3-methylvalerate) into 2-oxo-3-methylpentanoate (2-oxo-3-methylvalerate) and of (2R)-2,3-dihydroxy-3-methylbutanoate (2,3-dihydroxyisovalerate) into 2-oxo-3-methylbutanoate (2-oxoisovalerate), the penultimate precursor to L-isoleucine and L-valine, respectively.
  Evidence for the pathway: by sequence model
